Pathway figure: Nutrition and cognition across the lifetime: an overview on epigenetic mechanisms
Paper: Nutrition and cognition across the lifetime: an overview on epigenetic mechanisms. Arianna Polverino, et al. AIMS Neurosci. 2021;8(4):448-476. PMC8611190, F5

Caption: The methyl cycle. After the methyl group donation to a precursor molecule (X: DNA, RNA, proteins, lipids), S-adenosylmethionine (SAM) becomes S-adenosylhomocysteine (SAH), which is usually turned into homocysteine (HCY). HCY can undergo two fates: in the re-methylation pathway, it is re-methylated and converted into methionine (precursor to SAM) in a reaction involving vitamin B12; in the trans-sulfuration pathway, HCY is first converted to cystathionine and then to cysteine in a reaction that involves vitamin B6.
